# (Gal)1 (GalNAc)1 (GlcNAc)1 (Neu5Ac)2
KEGG glycan G05747

## Properties
* Mass: 1169.1
* Composition: (Gal)1 (GalNAc)1 (GlcNAc)1 (Neu5Ac)2

## Cross-references
* CCSD
* GlyTouCan: G23654OQ
* JCGGDB: JCGG-STR011892

## References
* Capon C et al. Sd(a)-antigen-like structures carried on core 3 are prominent features of glycans from the mucin of normal human descending colon. Biochem J 358:657-64 (2001) PMID:11577689
